Relations of Homo sapiens CHEK1 in Comparative Toxicogenomics Database, through Pathway Commons
This database curates links between chemicals and genes. Its gene-to-gene pairs are inferred by rule, often only because both genes are linked to the same chemical, so the cited papers may not show a direct effect.

CHEK1 changes the state of CDC25C [PMID 7982962, 9278511, 9278512, 9543386, 9836640, 9889122 and 74 more]; CREBBP [PMID 33097607]; EP300 [PMID 33097607]; H2AX [PMID 22409540]; PARP1 [PMID 24823293]; TP53 [PMID 1406679, 8327466, 9254608, 9315650, 9363941, 9571186 and 427 more].
CHEK1 controls consumption of Lasiocarpine [PMID 22409540]; aflatoxin B1 [PMID 22409540].
CHEK1 controls expression of CCNB1 [PMID 24650757]; CDC25C [PMID 24650757]; E2F3 [PMID 26921499]; RRM2 [PMID 26921499].
CHEK1 has its expression controlled by CYP3A4 [PMID 33884520]; MIRLET7G [PMID 25972194]; TP53 [PMID 15016801].
CHEK1 has its state changed by ABCB1 [PMID 15861398, 17991895]; ABCC1 [PMID 22484375, 27297967]; ABCC11 [PMID 20718756, 22484375]; ABCC2 [PMID 15864128, 22484375]; ABCC4 [PMID 21483698, 22484375]; ABCG2 [PMID 17032904, 17991895, 18829547, 19232821, 21971989, 22484375]; AKR1B1 [PMID 17991895, 37257577]; APOBEC3C [PMID 31664825]; ARID5B [PMID 22484375, 24712521]; ATG7 [PMID 24823293]; ATM [PMID 10859164, 11390642, 11865061, 11896572, 12110582, 12545175 and 192 more]; ATR [PMID 10859163, 10859164, 11090622, 11390642, 11865061, 11896572 and 281 more]; CLSPN [PMID 10859164, 11390642, 12545175, 15190204, 16148040, 16360315 and 5 more]; ESR2 [PMID 20623183]; FOSL1 [PMID 22609303]; MGMT [PMID 26208482]; MTHFR [PMID 22484375, 24241962]; PTEN [PMID 37802411]; RRM2 [PMID 21875941]; SLC19A1 [PMID 22484375, 25078587]; SLC22A4 [PMID 17991895, 37453608]; SLC22A5 [PMID 17991895, 37453608]; SLC22A6 [PMID 16098483, 22484375, 27377006, 28890383]; SLC22A7 [PMID 12065749, 15901346, 22484375]; SLC22A8 [PMID 16098483, 22484375, 27377006, 28890383, 35019195].
CHEK1 has its state changed by SLC29A4 [PMID 17991895, 37453608]; SLC46A1 [PMID 21879757, 22484375]; SLC9A1 [PMID 17991895]; SLCO1A2 [PMID 16702441, 22484375]; SLCO1B1 [PMID 22484375, 24712521]; TP53 [PMID 21875941, 29074359].
CHEK1 is affected by (S)-naringenin [PMID 36235125]; 1,2,5,6,9,10-hexabromocyclododecane [PMID 32466334]; 17beta-estradiol [PMID 16474171, 19167446, 25210133]; 17beta-hydroxy-17-methylestra-4,9,11-trien-3-one [PMID 19318562, 23272087]; 2,3,7,8-tetrachlorodibenzodioxine [PMID 21802500]; 2-methylcholine [PMID 21179406]; 3,3',5-triiodo-L-thyronine [PMID 22383522]; 3-methyladenine [PMID 24823293]; 4-methoxy-TEMPO [PMID 28993908]; 4-nonylphenol [PMID 32466334]; 4-tert-octylphenol [PMID 32466334]; 5-aza-2'-deoxycytidine [PMID 17991895]; 5-fluorouracil [PMID 15016801, 16619043, 21613406, 22194930]; Anthocyanins [PMID 27444805]; Arsenic Trioxide [PMID 16891316, 23337567]; CH-223191 [PMID 28655636]; CX-5461 [PMID 28211448]; Copper [PMID 20971185, 30911355]; Decamethylcyclopentasiloxane [PMID 27601420]; Diallyl sulfide [PMID 24650757]; Enterolactone [PMID 19167446]; FR900359 [PMID 37730182]; GW 4064 [PMID 31437187]; Glyphosate [PMID 31295307]; Goe 6976 [PMID 10998351, 20619533, 29074359].
CHEK1 is affected by Gold [PMID 28433809, 36057382]; KU-55933 [PMID 22119920, 26208482]; N-acetyl-L-cysteine [PMID 15489221, 33971260]; NORCANTHARIDIN [PMID 21266192]; PhIP [PMID 32466334]; Platinum [PMID 21107699]; Ptaquiloside [PMID 22143989]; Resveratrol [PMID 15975956, 18089832, 19167446, 33775663]; Xanthatin [PMID 29074359]; acrolein [PMID 34958888]; aflatoxin B1 [PMID 20106945, 32106047]; all-trans-retinoic acid [PMID 21934132, 23724009, 33167477]; alvespimycin [PMID 17085670]; antimycin A [PMID 33512557]; aristolochic acid A [PMID 33212167]; arsenite(3-) [PMID 33097607]; artesunate [PMID 31664825]; atrazine [PMID 22378314]; azathioprine [PMID 22623647]; benzo[a]pyrene [PMID 19464357, 20228066, 20542099, 21802500, 27901495, 32234424 and 1 more]; benzo[a]pyrene diol epoxide I [PMID 20018196, 20382639, 26238291]; berberine [PMID 23747414]; biphenyl-4-amine [PMID 24857880]; bis(2-chloroethyl) sulfide [PMID 22119920, 25448276, 33491125]; bis(2-ethylhexyl) phthalate [PMID 30720231].
CHEK1 is affected by bisphenol A [PMID 16474171, 25181051, 29027980, 29275510, 30248606, 32145629 and 6 more]; busulfan [PMID 20933509]; cadmium atom [PMID 21120746]; caffeine [PMID 15975956, 18158334, 19261750, 21561856, 29074359, 35688186]; camptothecin [PMID 21646468, 22403396, 25269479, 30555576, 30720231]; cannabidiol [PMID 36519830]; carbamazepine [PMID 24752500]; carmustine [PMID 19261750]; chelator [PMID 30911355]; choline [PMID 17616785]; cisplatin [PMID 12740909, 20623183, 21107699, 21285353, 21324906, 21356574 and 4 more]; clofarabine [PMID 20933509]; cobalt dichloride [PMID 19320972, 19376846, 20228066]; copper(II) sulfate [PMID 19549813]; coumarin [PMID 35688186]; coumestrol [PMID 19167446]; crocidolite asbestos [PMID 21570478]; curcumin [PMID 18602917, 19401701, 27996348]; cyclosporin A [PMID 20106945, 21632981, 25270620, 25562108, 27989131]; cylindrospermopsin [PMID 23726867, 32244372]; deguelin [PMID 33512557]; diclofenac [PMID 24752500]; dicrotophos [PMID 28302478]; diethyl sulfate [PMID 23830811]; digitoxin [PMID 22037315].
CHEK1 is affected by dioscin [PMID 33359023]; doxorubicin [PMID 15489221, 15870702, 16036217, 17085670, 17088865, 17320279 and 6 more]; entinostat [PMID 34665271]; equol [PMID 16865672]; fenpyroximate [PMID 33512557]; fisetin [PMID 28181380]; floxuridine [PMID 21613406, 22194930]; folic acid [PMID 16361273]; furazolidone [PMID 27996348]; genistein [PMID 16474171]; geraniol [PMID 27683099]; hexamethylcyclotrisiloxane [PMID 27601420]; hydrazone [PMID 28716444]; hydrogen peroxide [PMID 12414654, 25972194, 26208482, 29074359]; hydroxyurea [PMID 32466334]; irinotecan [PMID 22111927, 22510560, 22898888]; lead(0) [PMID 28903495, 31636367]; leptomycin B [PMID 20803015]; lovastatin [PMID 17088865, 21356574]; melphalan [PMID 26208482]; menadione [PMID 12414654]; metformin [PMID 29309887]; methotrexate [PMID 22484375]; methylarsonous acid [PMID 24625837]; mitomycin C [PMID 26208482].
CHEK1 is affected by nickel atom [PMID 24768652, 25583101]; nimustine [PMID 22609303]; nocodazole [PMID 26914363]; ochratoxin A [PMID 29098329]; octamethylcyclotetrasiloxane [PMID 27601420]; olaparib [PMID 25531448]; paclitaxel [PMID 29309887]; paracetamol [PMID 33971260]; pesticide [PMID 28396702]; poly(ethylene imine) [PMID 28433809]; polychlorobiphenyl [PMID 16474171]; pyrimidifen [PMID 33512557]; quercetin [PMID 23727915, 25862958]; quizartinib [PMID 34665271]; rigosertib [PMID 21646468]; rimonabant [PMID 19479993]; romidepsin [PMID 34665271]; rotenone [PMID 18191903, 33512557]; selinexor [PMID 37899423]; silicon molecular entity [PMID 23620807]; silver(1+) nitrate [PMID 22831968]; sodium arsenite [PMID 29039521]; sterigmatocystin [PMID 26914363]; sunitinib [PMID 31533062]; temozolomide [PMID 15930307, 31758290].
CHEK1 is affected by tert-butyl hydroperoxide [PMID 12414654]; thapsigargin [PMID 22378314]; trichostatin A [PMID 23770000]; triplatin tetranitrate [PMID 12740909]; troglitazone [PMID 19140230]; usnic acid [PMID 27369375]; valproic acid [PMID 20585447, 23179753, 25979313, 27188386, 28001369]; vemurafenib [PMID 27169980]; versicolorin A [PMID 32106047]; wortmannin [PMID 19261750, 22119920, 22409540]; zidovudine [PMID 19541796].
CHEK1 is in a complex with DNMT1; E2F1.